Organism: Homo sapiens

Regulation collected from pathway and interaction resources:
ESR2 (Estrogen receptor beta) regulates transcription of [this gene product] [PAZAR; PMID 21235772]

Intercellular roles and location: ecm, ecm regulator, extracellular, intracellular, secreted

Target: CELA3B
Identifier: P08861
Protein name: Chymotrypsin-like elastase family member 3B